MNXR121129: phospholipase C

Reaction: phosphocholine + a 1-alk-1-enyl-sn-glycerol = a 1-(1-alkenyl)-sn-glycero-3-phosphocholine + H2O
Not balanced or not checked.
Compounds:
- phosphocholine (MNXM229; chebi:295975), C5H13NO4P, charge -1, SMILES C[N+](C)(C)CCOP(=O)([O-])[O-]
- a 1-alk-1-enyl-sn-glycerol (MNXM728906; metacycM:1-Alkenyl-glycerol), C5H9O3*, charge 0, SMILES [*]/C=C/OC[C@@H](O)CO
- a 1-(1-alkenyl)-sn-glycero-3-phosphocholine (MNXM730074; metacycM:CPD-563), C10H21NO6P*, charge 0, SMILES [*]/C=C/OC[C@@H](O)COP(=O)([O-])OCC[N+](C)(C)C
- H2O (WATER; mnx:WATER), H2O, charge 0, SMILES [H]O[H]
EC numbers: 3.1.4.3 (phospholipase C)

The same reaction in each source database:
- MetaCyc RXN-17737: a 1-(1-alkenyl)-sn-glycero-3-phosphocholine + H2O => a 1-alk-1-enyl-sn-glycerol + phosphocholine + H+
- ModelSEED rxn43999: H2O + 1-Alkenylglycerophosphocholine = H+ + Phosphocholine + 1-Alkenyl-glycerol
